Automatic matches of the figure's words to Homo sapiens gene names (unchecked): CXCL10, CXCL9, CTLA4, LAG3, B2M, EGFR, PTEN, TOX, CTNNB1, MTOR

Caption: Mechanisms of primary resistance. (A) Tumors characterized by a high mutation burden usually exhibit a more favorable response to anti-PD-1/PD-L1 therapy because they are more likely to generate immunogenic neoantigens. These neoantigens activate CD8+ T cells and stimulate a robust antitumor immune response. (B) Tumor cells that have developed resistance to IFN-γ signaling due to primary JAK1/2 mutations may not induce PD-L1 upregulation but can still inhibit T-cell reactivity through PD-1/PD-L1-independent pathways. In addition, inactivation of IFN-γ signaling leads to reduced expression of CXCL9 and CXCL10, which are critical for T-cell recruitment. (C) Tumor cells with abnormal expression of antigen presentation pathway components fail to effectively present tumor antigens, thus hindering the elicitation of antitumor immunity required to eliminate cancer cells. (D) Within the TME, a diverse array of immunosuppressive cells can affect the efficacy of anti-PD-1/PD-L1 therapy by suppressing T-cell reactivity. Cytokines produced by tumors attract more immunosuppressive cells into the TME and promote their polarization toward a pro-tumor phenotype. (E) Alternative immune-checkpoint molecules are upregulated in T cells infiltrating the tumor. This upregulation, coupled with increased VEGFR signaling and TOX expression, exacerbates the activation of inhibitory signaling pathways. (F) Mutations in oncogenes and aberrant activation can thwart the development of an effective antitumor immune response, leading to primary resistance to immunotherapy. Abbreviations: CTL-4, T-lymphocyte-associated antigen 4; CXCL, chemokine motif (C-X-C) L ligand; IFN-γ, interferon-gamma; IFN-γ R, interferon-gamma receptor; IDO, indoleamine 2,3-dioxygenase; JAK, Janus kinase; LAG-3, lymphocyte-activation gene 3; MHC, major histocompatibility complex; MDSC, myeloid-derived suppressive cells; MAPK, mitogen-activated protein kinase; PD-1, programmed cell death 1; PD-L1, programmed death-ligand 1; PTEN, phosphatase and tensin homolog; PI3K, phosphatidylinositol 3-kinase; TOX, thymocyte selection-associated high-mobility group bOX; TCR, T-cell receptor; TGF, transforming growth factor; TIM-3, T-cell immunoglobulin and mucin-domain 3; TME, tumor microenvironment; VEGF, vascular endothelial growth factor; β2M, beta-2 microglobulin; APP, antigen processing and presentation; TAPs, transporters associated with neoantigen presentation
Paper: Revolutionary Cancer Therapy for Personalization and Improved Efficacy: Strategies to Overcome Resistance to Immune Checkpoint Inhibitor Therapy. Saud Almawash, et al. Cancers (Basel). 2025 Mar;17(5). PMC11899125, F6
Pathway figure: Primary resistance
